Participants:
- 4-hydroxy-L-proline [4-hydroxy-L-proline zwitterion] (outside): CHEBI:58419; formula C5H9NO3, charge 0; SMILES O=C([O-])[C@@H]1CC(O)C[NH2+]1
- chloride (outside): CHEBI:17996; formula Cl, charge -1; SMILES [Cl-]
- 2 x Na(+) [sodium(1+)] (outside): CHEBI:29101; formula Na, charge 1; SMILES [Na+]
- 4-hydroxy-L-proline [4-hydroxy-L-proline zwitterion] (inside): CHEBI:58419; formula C5H9NO3, charge 0; SMILES O=C([O-])[C@@H]1CC(O)C[NH2+]1
- chloride (inside): CHEBI:17996; formula Cl, charge -1; SMILES [Cl-]
- 2 x Na(+) [sodium(1+)] (inside): CHEBI:29101; formula Na, charge 1; SMILES [Na+]
Reaction SMILES (left to right): O=C([O-])[C@@H]1CC(O)C[NH2+]1.[Cl-].[Na+].[Na+]>>O=C([O-])[C@@H]1CC(O)C[NH2+]1.[Cl-].[Na+].[Na+]
Status: approved, transport across a membrane, chemically balanced.

Enzymes curated in Swiss-Prot (2 proteins, 2 organisms):
- Mus musculus (Mouse): Slc6a20a, Sodium- and chloride-dependent transporter XTRP3A (Q8VDB9; experimental; PMID:15689184)
- Rattus norvegicus (Rat): Slc6a20, Sodium- and chloride-dependent transporter XTRP3 (Q64093; by similarity)

Literature: PMID:15689184

These participants make up RHEA:72223: 4-hydroxy-L-proline(out) + chloride(out) + 2 Na(+)(out) = 4-hydroxy-L-proline(in) + chloride(in) + 2 Na(+)(in)
